CYP2B6 (Cytochrome P450 2B6, P20813), Homo sapiens
==================================================

Lipid metabolism enzyme curated in SwissLipids (SLP:000001346). Curated reactions: 7.

- O2 + estrone + reduced-[NADPH--hemoprotein reductase] => 2-hydroxyestrone + H2O + H+ + oxidized-[NADPH--hemoprotein reductase] [RHEA:47209]
- 17beta-estradiol + O2 + reduced-[NADPH--hemoprotein reductase] => H2O + 2-hydroxy-17beta-estradiol + oxidized-[NADPH--hemoprotein reductase] + H+ [RHEA:47213]
- 1 anandamide + 1 O2 + 1 FMNH2 => 1 N-(8,9-epoxy-5Z,11Z,14Z-eicosatrienoyl)-ethanolamine + 1 H2O + 1 H+ + 1 FMN [RHEA:53141]
- 1 FMNH2 + 1 O2 + 1 anandamide => 1 H+ + 1 H2O + 1 FMN + 1 N-(11,12-epoxy-5Z,8Z,14Z-eicosatrienoyl)-ethanolamine [RHEA:53145]
- 1 O2 + 1 anandamide + 1 FMNH2 => 1 FMN + 1 N-(14,15-epoxy-5Z,8Z,11Z-eicosatrienoyl)-ethanolamine + 1 H2O + 1 H+ [RHEA:53149]
- O2 + reduced [NADPH—hemoprotein reductase] + testosterone => 16β,17β-dihydroxyandrost-4-en-3-one + H2O + H+ + oxidized [NADPH—hemoprotein reductase] [RHEA:46305]
- 1 testosterone + 1 O2 + 1 FMNH2 => 1 H2O + 1 H+ + 1 FMN + 1 16alpha,17beta-dihydroxyandrost-4-en-3-one [RHEA:53197]